RHEA:48200: undecanoyl-CoA + oxidized [electron-transfer flavoprotein] + H(+) = trans-2-undecenoyl-CoA + reduced [electron-transfer flavoprotein]

Left side:
- undecanoyl-CoA [undecanoyl-CoA(4−)]: CHEBI:77547; formula C32H52N7O17P3S, charge -4; SMILES CCCCCCCCCCC(=O)SCCNC(=O)CCNC(=O)[C@H](O)C(C)(C)COP(=O)([O-])OP(=O)([O-])OC[C@H]1O[C@@H](n2cnc3c(N)ncnc32)[C@H](O)[C@@H]1OP(=O)([O-])[O-]
- oxidized [electron-transfer flavoprotein]: GENERIC:10685; reactive part FAD (CHEBI:57692)
- H(+) [hydron]: CHEBI:15378; formula H, charge 1; SMILES [H+]
Right side:
- trans-2-undecenoyl-CoA [trans-2-undecenoyl-CoA(4−)]: CHEBI:77548; formula C32H50N7O17P3S, charge -4; SMILES CCCCCCCC/C=C/C(=O)SCCNC(=O)CCNC(=O)[C@H](O)C(C)(C)COP(=O)([O-])OP(=O)([O-])OC[C@H]1O[C@@H](n2cnc3c(N)ncnc32)[C@H](O)[C@@H]1OP(=O)([O-])[O-]
- reduced [electron-transfer flavoprotein]: GENERIC:10686; reactive part FADH2 (CHEBI:58307)
Reaction SMILES (left to right): CCCCCCCCCCC(=O)SCCNC(=O)CCNC(=O)[C@H](O)C(C)(C)COP(=O)([O-])OP(=O)([O-])OC[C@H]1O[C@@H](N2C=NC3=C(N)N=CN=C32)[C@H](O)[C@@H]1OP(=O)([O-])[O-].CC1=CC2=C(C=C1C)N(C[C@H](O)[C@H](O)[C@H](O)COP(=O)([O-])OP(=O)([O-])OC[C@H]1O[C@@H](N3C=NC4=C3N=CN=C4N)[C@H](O)[C@@H]1O)C1=NC(=O)[N-]C(=O)C1=N2.[H+]>>CCCCCCCC/C=C/C(=O)SCCNC(=O)CCNC(=O)[C@H](O)C(C)(C)COP(=O)([O-])OP(=O)([O-])OC[C@H]1O[C@@H](N2C=NC3=C(N)N=CN=C32)[C@H](O)[C@@H]1OP(=O)([O-])[O-].CC1=CC2=C(C=C1C)N(C[C@H](O)[C@H](O)[C@H](O)COP(=O)([O-])OP(=O)([O-])OC[C@H]1O[C@@H](N3C=NC4=C3N=CN=C4N)[C@H](O)[C@@H]1O)C1=C(N2)C(=O)NC(=O)N1
Status: approved, chemically balanced.

Enzymes curated in Swiss-Prot (3 proteins, 3 organisms):
- Homo sapiens (Human): ACAD9, Complex I assembly factor ACAD9, mitochondrial (Q9H845; physiological direction left-to-right; experimental; PMID:16020546, PMID:24158852)
- Mus musculus (Mouse): Acad9, Complex I assembly factor ACAD9, mitochondrial (Q8JZN5; physiological direction left-to-right; by similarity)
- Rattus norvegicus (Rat): Acad9, Complex I assembly factor ACAD9, mitochondrial (B1WC61; physiological direction left-to-right; by similarity)

Literature: PMID:16020546
